MNXR99538: Iron III dicitrate transport via ABC system

Reaction: 2 citrate (MNXM1107752) [side 1] + Fe(3+) (MNXM1370984) [side 1] + H(+) (MNXM1) [side 1] + ADP (MNXM40333) [side 1] + phosphate (MNXM9) [side 1] = 2 citrate (MNXM1107752) [side 2] + Fe(3+) (MNXM1370984) [side 2] + ATP (MNXM3) [side 1] + H2O (WATER) [side 1]
Mass and charge balanced. Transport between compartments.
Compounds:
- citrate (MNXM1107752; chebi:16947), C6H5O7, charge -3, SMILES O=C([O-])CC(O)(CC(=O)[O-])C(=O)[O-]
- Fe(3+) (MNXM1370984; chebi:29034), Fe, charge 3, SMILES [Fe+3]
- H(+) (MNXM1; mnx:PROTON), H, charge 1, SMILES [H+]
- ADP (MNXM40333; chebi:456216), C10H12N5O10P2, charge -3, SMILES NC1=NC=NC2=C1N=CN2[C@@H]1O[C@H](COP(=O)([O-])OP(=O)([O-])[O-])[C@@H](O)[C@H]1O
- phosphate (MNXM9; chebi:43474), HO4P, charge -2, SMILES [H]OP(=O)([O-])[O-]
- ATP (MNXM3; chebi:30616), C10H12N5O13P3, charge -4, SMILES NC1=NC=NC2=C1N=CN2[C@@H]1O[C@H](COP(=O)([O-])OP(=O)([O-])OP(=O)([O-])[O-])[C@@H](O)[C@H]1O
- H2O (WATER; mnx:WATER), H2O, charge 0, SMILES [H]O[H]

The same reaction in each source database:
- BiGG FEDCabc (Iron III dicitrate transport via ABC system): ADP C10H12N5O10P2 [cytosol] + 2 Citrate [cytosol] + Iron (Fe3+) [cytosol] + H+ [cytosol] + Phosphate [cytosol] = ATP C10H12N5O13P3 [cytosol] + H2O H2O [cytosol] + 2 Citrate [extracellular] + Iron (Fe3+) [extracellular]
- ModelSEED rxn05557 (iron (III) dicitrate transport via ABC system; FEDCabc; iron-IIIdicitratetransportviaABCsystem): H2O [inside] + ATP [inside] + 2 Citrate [outside] + Fe+3 [outside] = ADP [inside] + Phosphate [inside] + H+ [inside] + 2 Citrate [inside] + Fe+3 [inside]
- VMH FEDCabc: Water [cytosol] + ATP [cytosol] + 2 Citrate [extracellular] + Fe3+ [extracellular] => h [cytosol] + ADP [cytosol] + hydrogenphosphate [cytosol] + 2 Citrate [cytosol] + Fe3+ [cytosol]
- VMH FEDCabcpp: Water [cytosol] + ATP [cytosol] + 2 Citrate [periplasm] + Fe3+ [periplasm] => h [cytosol] + ADP [cytosol] + hydrogenphosphate [cytosol] + 2 Citrate [cytosol] + Fe3+ [cytosol]
